MNXR160671: Transport of PheThrLys, Extracellular

Reaction: PMF [side 1] + Phenylalanyl-Threonyl-Lysine [side 1] = PMF [side 2] + Phenylalanyl-Threonyl-Lysine [side 2]
Mass and charge balanced. Transport between compartments.
Compounds:
- PMF (MNXM01; mnx:PMF), H, charge 1, SMILES [H+]
- Phenylalanyl-Threonyl-Lysine (MNXM744843; biggM:phethrlys), C19H31N4O5, charge 1, SMILES C[C@@H](O)[C@H](NC(=O)[C@H](N)CC1=CC=CC=C1)C(=O)N[C@H](CCCC[NH3+])C(=O)O

The same reaction in each source database:
- BiGG PHETHRLYSt (Transport of PheThrLys, Extracellular): H+ [cytosol] + Phenylalanyl-Threonyl-Lysine [cytosol] = H+ [extracellular] + Phenylalanyl-Threonyl-Lysine [extracellular]
- VMH PHETHRLYSt: h [extracellular] + Phenylalanyl-Threonyl-Lysine [extracellular] => h [cytosol] + Phenylalanyl-Threonyl-Lysine [cytosol]
